Decaprenyl phosphate biosynthesis in Mycobacterium leprae (strain TN)

Class: Phospholipid metabolism

Member: Short-chain Z-isoprenyl diphosphate synthase, gene ML2467, UniProt Q9CB36, EC 2.5.1.68
  isopentenyl diphosphate + (2E)-geranyl diphosphate = (2Z,6E)-farnesyl diphosphate + diphosphate [RHEA:23300]
  Cofactors: Mg(2+)
  Function: Generates Z-farnesyl diphosphate (Z-FPP) from isopentenyl pyrophosphate (IPP). Z-FPP is the precursor of decaprenyl diphosphate, which has a central role in the biosynthesis of the mycobacterial cell wall (By similarity).
